Causal activity model. Organism: Saccharomyces cerevisiae S288C.

1. molecular adaptor activity, enabled by ERG28 [PMID 12119386]
   occurs in: endoplasmic reticulum membrane [PMID 12119386]
   part of: ergosterol biosynthetic process [PMID 12119386]
   directly positively regulates (+) step 17 (ERG25 C-4 methylsterol oxidase activity) [PMID 12119386]; step 18 (ERG26 3-beta-hydroxysteroid dehydrogenase (NAD+)/C4-decarboxylase activity) [PMID 12119386]; step 19 (ERG27 3-beta-hydroxysteroid 3-dehydrogenase (NADP+) activity) [PMID 12119386]; step 20 (ERG25 C-4 methylsterol oxidase activity) [PMID 12119386]; step 21 (ERG26 3-beta-hydroxysteroid dehydrogenase (NAD+)/C4-decarboxylase activity) [PMID 12119386]; step 22 (ERG27 3-beta-hydroxysteroid 3-dehydrogenase (NADP+) activity) [PMID 12119386]
2. acetyl-CoA C-acetyltransferase activity, enabled by ERG10 [PMID 5571829]
   acetyl-CoA(4-) => acetoacetyl-CoA(4-) [PMID 5571829]
   occurs in: vacuole [PMID 28904410]
   part of: ergosterol biosynthetic process [PMID 5571829]
3. hydroxymethylglutaryl-CoA synthase activity, enabled by ERG13 [PMID 12702274]
   acetoacetyl-CoA(4-) => (3S)-3-hydroxy-3-methylglutaryl-CoA(5-) [PMID 12702274]
   occurs in: mitochondrion [PMID 28904410]
   part of: ergosterol biosynthetic process [PMID 12702274]
4. hydroxymethylglutaryl-CoA reductase (NADPH) activity, enabled by HMG2 [PMID 3526336]
   (3S)-3-hydroxy-3-methylglutaryl-CoA(5-) => (R)-mevalonate [PMID 3526336]
   occurs in: endoplasmic reticulum [PMID 8744950]
   part of: ergosterol biosynthetic process [PMID 3526336]
5. hydroxymethylglutaryl-CoA reductase (NADPH) activity, enabled by HMG1 [PMID 3526336]
   (3S)-3-hydroxy-3-methylglutaryl-CoA(5-) => (R)-mevalonate [PMID 3526336]
   occurs in: endoplasmic reticulum [PMID 8744950]
   part of: ergosterol biosynthetic process [PMID 3526336]
6. mevalonate kinase activity, enabled by ERG12 [PMID 1645230]
   (R)-mevalonate => (R)-5-phosphonatomevalonate(3-) [PMID 1645230]
   part of: ergosterol biosynthetic process [PMID 1645230]
7. phosphomevalonate kinase activity, enabled by ERG8 [PMID 1846667]
   (R)-5-phosphonatomevalonate(3-) => (R)-5-diphosphonatomevalonate(4-) [PMID 1846667]
   occurs in: vacuole [PMID 28904410]
   part of: ergosterol biosynthetic process [PMID 1846667]
8. diphosphomevalonate decarboxylase activity, enabled by MVD1 [PMID 8626466]
   (R)-5-diphosphonatomevalonate(4-) => isopentenyl diphosphate(3-) [PMID 8626466]
   occurs in: vacuole [PMID 28904410]
   part of: ergosterol biosynthetic process [PMID 8626466]
9. isopentenyl-diphosphate delta-isomerase activity, enabled by IDI1 [PMID 2681212]
   isopentenyl diphosphate(3-) => prenyl diphosphate(3-) [PMID 2681212]
   occurs in: vacuole [PMID 28904410]
   part of: ergosterol biosynthetic process [PMID 2681212]
10. isopentenyl-diphosphate delta-isomerase activity, enabled by ERG20 [PMID 7908830]
   prenyl diphosphate(3-) => geranyl diphosphate(3-) [PMID 7908830]
   occurs in: vacuole [PMID 28904410]
   part of: ergosterol biosynthetic process [PMID 7908830]
11. squalene synthase [NAD(P)H] activity, enabled by ERG9 [PMID 8323279]
   geranyl diphosphate(3-) => squalene [PMID 8323279]
   occurs in: endoplasmic reticulum [PMID 1807826]
   part of: ergosterol biosynthetic process [PMID 8323279]
12. squalene monooxygenase activity, enabled by ERG1 [PMID 8358382]
   squalene => (S)-2,3-epoxysqualene [PMID 8358382]
   occurs in: endoplasmic reticulum [PMID 9450962]
   part of: ergosterol biosynthetic process [PMID 8358382]
13. lanosterol synthase activity, enabled by ERG7 [PMID 12842197]
   (S)-2,3-epoxysqualene => lanosterol [PMID 12842197]
   part of: ergosterol biosynthetic process [PMID 12842197]
14. sterol 14-demethylase activity, enabled by ERG11 [PMID 105731]
   lanosterol => 4,4-dimethyl-5alpha-cholesta-8,14,24-trien-3beta-ol [PMID 105731]
   part of: ergosterol biosynthetic process [PMID 105731]
15. Delta14-sterol reductase activity, enabled by ERG24 [PMID 8125337]
   4,4-dimethyl-5alpha-cholesta-8,14,24-trien-3beta-ol => 14-demethyllanosterol [PMID 8125337]
   occurs in: endoplasmic reticulum [PMID 21946531]
   part of: ergosterol biosynthetic process [PMID 8125337]
16. activity of ERG29 [PMID 29773647]
   part of: ergosterol biosynthetic process [PMID 29773647]
   is causally upstream of, positive effect (+) step 17 (ERG25 C-4 methylsterol oxidase activity) [PMID 29773647]; step 20 (ERG25 C-4 methylsterol oxidase activity) [PMID 29773647]
17. C-4 methylsterol oxidase activity, enabled by ERG25 [PMID 8552601]
   14-demethyllanosterol => 4beta-methylzymosterol-4alpha-carboxylate [PMID 8552601]
   occurs in: endoplasmic reticulum [PMID 12119386]
   part of: ergosterol biosynthetic process [PMID 8552601]
18. 3-beta-hydroxysteroid dehydrogenase (NAD+)/C4-decarboxylase activity, enabled by ERG26 [PMID 9811880]
   4beta-methylzymosterol-4alpha-carboxylate => 3-dehydro-4-methylzymosterol [PMID 9811880]
   occurs in: endoplasmic reticulum [PMID 12119386]
   part of: ergosterol biosynthetic process [PMID 9811880]
19. 3-beta-hydroxysteroid 3-dehydrogenase (NADP+) activity, enabled by ERG27 [PMID 10535978]
   3-dehydro-4-methylzymosterol => 4alpha-methylzymosterol [PMID 10535978]
   occurs in: endoplasmic reticulum [PMID 12119386]
   part of: ergosterol biosynthetic process [PMID 10535978]
20. C-4 methylsterol oxidase activity, enabled by ERG25 [PMID 12880870]
   4alpha-methylzymosterol => 4-carboxyzymosterol(1-) [PMID 12880870]
   occurs in: endoplasmic reticulum [PMID 12119386]
   part of: ergosterol biosynthetic process [PMID 12880870]
21. 3-beta-hydroxysteroid dehydrogenase (NAD+)/C4-decarboxylase activity, enabled by ERG26 [PMID 9811880]
   input: 4-carboxyzymosterol(1-) [PMID 9811880]
   occurs in: endoplasmic reticulum [PMID 12119386]
   part of: ergosterol biosynthetic process [PMID 9811880]
   provides input for step 22 (ERG27 3-beta-hydroxysteroid 3-dehydrogenase (NADP+) activity)
22. 3-beta-hydroxysteroid 3-dehydrogenase (NADP+) activity, enabled by ERG27 [PMID 10535978]
   occurs in: endoplasmic reticulum [PMID 12119386]
   output: zymosterol [PMID 10535978]
   part of: ergosterol biosynthetic process [PMID 10535978]
23. sterol 24-C-methyltransferase activity, enabled by ERG6 [PMID 6363386]
   zymosterol => fecosterol [PMID 6363386]
   occurs in: endoplasmic reticulum [PMID 6363386]
   part of: ergosterol biosynthetic process [PMID 6363386]
24. C-8 sterol isomerase activity, enabled by ERG2 [DOI:10.1016/S0031-9422(00)80523-3]
   fecosterol => episterol [DOI:10.1016/S0031-9422(00)80523-3]
   occurs in: endoplasmic reticulum [PMID 21946531]
   part of: ergosterol biosynthetic process [DOI:10.1016/S0031-9422(00)80523-3]
25. C-5 sterol desaturase activity, enabled by ERG3 [PMID 1864507]
   episterol => ergosta-5,7,24(28)-trien-3beta-ol [PMID 1864507]
   occurs in: endoplasmic reticulum [PMID 21946531]
   part of: ergosterol biosynthetic process [PMID 1864507]
26. C-22 sterol desaturase (NADPH) activity, enabled by ERG5 [PMID 8543054]
   ergosta-5,7,24(28)-trien-3beta-ol => ergosta-5,7,22,24(28)-tetraen-3beta-ol [PMID 8543054]
   occurs in: endoplasmic reticulum [PMID 21946531]
   part of: ergosterol biosynthetic process [PMID 8543054]
27. Delta24-sterol reductase activity, enabled by ERG4 [PMID 10722850]
   ergosta-5,7,22,24(28)-tetraen-3beta-ol => ergosterol [PMID 10722850]
   occurs in: endoplasmic reticulum membrane [PMID 10722850]
   part of: ergosterol biosynthetic process [PMID 8125337]

Gene products: ERG1, ERG10, ERG11, ERG12, ERG13, ERG2, ERG20, ERG24, ERG25, ERG26, ERG27, ERG28, ERG29, ERG3, ERG4, ERG5, ERG6, ERG7, ERG8, ERG9, HMG1, HMG2, IDI1, MVD1

Model: Yeast ergosterol